A compound

## Properties
- Formula: C22H20O
- Exact mass: 300.1514
- Mol weight: 300.39

The compound described above: 1,1-Diphenyl-2-(4-methoxyphenyl)propene
KEGG compound C15179

## Cross-references
- PubChem: 17396176
- ChEBI: 79697
- J-GLOBAL: J2.790.279K
